Pathway figure: Large Granular Lymphocytic Leukemia: From Immunopathogenesis to Treatment of Refractory Disease
Paper: Large Granular Lymphocytic Leukemia: From Immunopathogenesis to Treatment of Refractory Disease. Misam Zawit, et al. Cancers (Basel). 2021 Sep;13(17):4418. PMC8430581, F2
Automatic matches of the figure's words to Homo sapiens gene names (unchecked): IL23R, STAT3, JAK2, ROCK2, SOCS3, IL15RA, CD28, MTOR, CD52, CD86, APC

Caption: Pathways and agents described as having potential interest for the treatment of refractory LGLL. The humanized IgG1 Risankizumab is a mAB targeting the p19 subunit of IL-23 receptor and selectively inhibiting IL-23 and the STAT pathway, blocking IL-17 and IL-22 production. The ROCK2 inhibitor Belumosudil inhibits the STAT3 phosphorylation process. Anti-IL-6 mAB Tocilizumab and Siltuximab inhibit the JAK pathway by binding to the gp130 subunit. Secukinumab and Ixekizumab are anti-IL-17 mAB blocking the interaction with the IL-17 receptor with subsequent STAT3 and NF-kB pathway inhibition. Bortezomib is a proteasome inhibitor that downregulates the NF-kB pathway activity, ultimately blocking the degradation of different pro-apoptotic factors. Abatacept, by binding to CD80/CD86 on APC, blocks the CD28-mediated APC and T-cell interaction. Sirolimus is an inhibitor of the mammalian-Target of rapamycin (mTOR) kinase pathway, leading to cytokine-mediated T-cell activation and STAT3 inhibition. Alemtuzumab is anti-CD52, causing lymphocyte depletion through complement-medicated cell lysis and antibody-mediated cytotoxicity. Epigenetic modifiers such as Belinostat can restore SOCS3 expression, which results in STAT3 pathway inhibition. Figures were generated with BioRender.com (accessed on 20 August 2021).
